4,5-epoxy-17R-hydroxy-6E,8E,10Z,13Z,15E19Z-docosahexaenoate (cpd32029) in ModelSEED biochemistry

formula C22H29O4, charge -1, mass 357.469; SMILES CC/C=C\C[C@@H](O)/C=C/C=C\C\C=C/C=C/C=C/C1OC1CCC(=O)[O-]; InChIKey JQSJFHDWAHTRSL-NMDACHMWSA-M

Synonyms: 4,5-epoxy-17R-hydroxy-6E,8E,10Z,13Z,15E19Z-docosahexaenoic acid; 4,5-epoxy-17R-hydroxy-docosahexaenoate

MetaCyc CPD66-73

Formed in:
- (4S,5E,7Z,10Z,13Z,15E,17R,19Z)-4-hydroperoxy17-hydroxydocosa-5,7,10,13,15,19-hexaenoate => H2O + 4,5-epoxy-17R-hydroxy-6E,8E,10Z,13Z,15E19Z-docosahexaenoate (rxn47491)
Consumed in:
- H2O + 4,5-epoxy-17R-hydroxy-6E,8E,10Z,13Z,15E19Z-docosahexaenoate <=> (4S,6E,8E,10E,13E,15Z,17R,19Z)-4,5,17-trihydroxydocosa-6,8,10,13,15,19-hexaenoate (rxn42842)
- H2O + 4,5-epoxy-17R-hydroxy-6E,8E,10Z,13Z,15E19Z-docosahexaenoate <=> (4S,5Z,7E,9E,13Z,15E,17R,19Z)-4,11,17-trihydroxydocosa-5,7,9,13,15,19-hexaenoate (rxn45292)